Pathway: D-alanine degradation
Organism: Salmonella newport (strain SL254)

Class: Amino-acid degradation

Sub-pathway: NH(3) and pyruvate from D-alanine
Step 1 of 1: D-amino acid dehydrogenase, gene dadA (SNSL254_A1941), UniProt B4SUJ5, EC 1.4.99.-
  a D-alpha-amino acid + A + H2O = a 2-oxocarboxylate + AH2 + NH4(+) [RHEA:18125]
  Cofactors: FAD
